Growth factor mediated activation of AKT1
Phospho-Form Specific Substrates of Protein Kinase B (AKT1). McShane McKenna, et al. Front Bioeng Biotechnol. 2020;8:619252. PMC7886700, F1

Growth factor mediated activation of AKT1. AKT1 is activated in response to growth factor mediated stimulation of the PI3K pathway. Activated AKT1 promotes an oncogenic cellular phenotype that exhibits inhibited autophagy and apoptosis pathways as well as activated cellular growth, proliferation and anabolic pathways. AKT1 targets many cellular proteins and the complete catalog of AKT1 substrates is unknown. The above examples show how AKT1 inhibits autophagy via the phosphorylation of the tuberous sclerosis complex (TSC). Through intermediates not shown, phosphorylated TSC can no longer maintain inhibition of mTORC1, so mTORC1 activity is simulated downstream of active AKT1 (Saxton and Sabatini, ). AKT1 also inhibits apoptosis and promotes cellular growth through phosphorylation and subsequent inhibition of the tumor suppressors FOXO and GSK-3β (van der Vos and Coffer, ; Kaidanovich-Beilin and Woodgett, ).

Automatic matches of the figure's words to Homo sapiens gene names (unchecked): AKT1, PDK1, GSK3B
